2 reactions in ModelSEED biochemistry, ordered through shared intermediates.

1. rxn22514 | RXN-12189.c | S-Adenosyl-L-methionine + Thiocyanate => S-Adenosyl-homocysteine + methyl thiocyanate | EC 2.1.1.-
2. rxn27315 | thiol S-methyltransferase | S-Adenosyl-L-methionine + Thiols <=> S-Adenosyl-homocysteine + H+ + Methyl-thioethers | EC 2.1.1.9

Name of this MetaCyc pathway: sulfur volatiles biosynthesis
Classes: Sulfur Compound Metabolism; Inorganic Nutrient Metabolism; Metabolic Clusters; Degradation/Utilization/Assimilation